Pathway figure: Recent advances in understanding the metabolic plasticity of ovarian cancer: A systematic review
Paper: Recent advances in understanding the metabolic plasticity of ovarian cancer: A systematic review. Hiroshi Kobayashi. Heliyon. 2022 Nov;8(11):e11487. PMC9668530, F2
Automatic matches of the figure's words to Homo sapiens gene names (unchecked): G6PD, PFKFB3, LDHA, IDH2, UCP2
Automatic matches of the figure's words to Mus musculus gene names (unchecked): Hk, Pfkfb3, Ldha, Idh2, Ucp2

Caption: The key regulators of metabolic profiles in ovarian cancer. A schematic diagram of the glycolysis pathway with metabolites (square boxes) []. The chief regulatory molecules that either promote (yellow box and red letters) or suppress (purple box and white letters) glycolytic enzymes are shown []. The blue and orange arrows indicate the metabolic shift toward glycolysis and OXPHOS, respectively.
